# KCNK3 (potassium two pore domain channel subfamily K member 3)

Organism: Homo sapiens
Source: PhosphoSitePlus regulatory sites

Modified sites with a known effect (3):
- S336 phosphorylation: IPRDLSTsDTCVEQS | function: activity, inhibited | PMID 21838752
- T383 phosphorylation: TGLHSLStFRGLMKR | function: activity, inhibited | note: peri-operative atrial fibrillation;  TASK1 current inhibition | PMID 23229553
- S393 phosphorylation: GLMKRRSsV______ | function: activity, induced; intracellular localization; activity, inhibited | PMID 21357689; 21838752

Protein type: Channel, potassium; Membrane protein, integral; Membrane protein, multi-pass
UniProt: O14649
